One subsystem of iACB23LX: Novel high-quality model of A. baumannii ATCC 17978 (BioModels MODEL2309120001), a genome-scale metabolic model of Acinetobacter baumannii ATCC 17978: 3 reactions and 7 genes.

1. Prephenate dehydrogenase, EC 1.3.1.12
   Nicotinamide adenine dinucleotide + Prephenate -> 3-(4-Hydroxyphenyl)pyruvate + CO2 + Nicotinamide adenine dinucleotide - reduced  (cytosol)
   Genes: YP_001085301.1

2. Tyrosine transaminase, EC 2.6.1.1, 2.6.1.5, 2.6.1.57, 2.6.1.9
   2-Oxoglutarate + L-Tyrosine <-> 3-(4-Hydroxyphenyl)pyruvate + L-Glutamate  (cytosol)
   Genes: YP_001083168.1 or YP_001083734.1 or YP_001084498.1 or YP_001085022.1 or YP_001085528.1 or YP_001086361.1

3. Tyrosine transaminase  irreversible, EC 2.6.1.1, 2.6.1.5, 2.6.1.57, 2.6.1.9
   3-(4-Hydroxyphenyl)pyruvate + L-Glutamate -> 2-Oxoglutarate + L-Tyrosine  (cytosol)
   Genes: YP_001083168.1 or YP_001083734.1 or YP_001085528.1

Subsystem: Novobiocin biosynthesis